Target: Caspase 2
Class: enzyme
Family: C14: Caspase
Genes: human CASP2; mouse Casp2; rat Casp2

Ligands:
Z-VDVAD-FMK (inhibitor, inhibition, selective; human; PMID 10912804)
compound 4 [PMID: 12408711] (inhibitor, inhibition; pKi 6.0; human; PMID 12408711)